Reaction: PMF (MNXM01) [side 1] + indole-3-acetaldehyde (MNXM518) [side 1] + NH4(+) (MNXM729302) [side 1] + H2O2 (MNXM732620) [side 1] = PMF (MNXM01) [side 2] + O2 (MNXM735438) [side 1] + tryptamine (MNXM806) [side 1] + H2O (WATER) [side 1]
Mass and charge balanced. Transport between compartments.
Compounds:
- PMF (MNXM01; mnx:PMF), H, charge 1, SMILES [H+]
- indole-3-acetaldehyde (MNXM518; chebi:18086), C10H9NO, charge 0, SMILES O=CCC1=CNC2=C1C=CC=C2
- NH4(+) (MNXM729302; chebi:28938), H4N, charge 1, SMILES [H][N+]([H])([H])[H]
- H2O2 (MNXM732620; chebi:16240), H2O2, charge 0, SMILES [H]OO[H]
- O2 (MNXM735438; chebi:15379), O2, charge 0, SMILES O=O
- tryptamine (MNXM806; chebi:57887), C10H13N2, charge 1, SMILES [NH3+]CCC1=CNC2=CC=CC=C12
- H2O (WATER; mnx:WATER), H2O, charge 0, SMILES [H]O[H]

The same reaction in each source database:
- BiGG: H+ [cytosol] + Hydrogen peroxide [cytosol] + Ammonium [cytosol] + Indole 3 acetaldehyde C10H9NO [cytosol] = H2O H2O [cytosol] + O2 O2 [cytosol] + H+ [periplasm] + Tryptamine cytosol [cytosol]

Names: RXN-1401

Source identifiers: BiGG TRYPTAOX_1
MetaNetX MNXR163109
